RHEA:61124: kaempferol + reduced [NADPH--hemoprotein reductase] + O2 = quercetin + oxidized [NADPH--hemoprotein reductase] + H2O + H(+)

Left side:
- kaempferol [kaempferol oxoanion]: CHEBI:58573; formula C15H9O6, charge -1; SMILES O=c1c([O-])c(-c2ccc(O)cc2)oc2cc(O)cc(O)c12
- reduced [NADPH--hemoprotein reductase]: GENERIC:11964; reactive part FMNH2 (CHEBI:57618)
- O2 [dioxygen]: CHEBI:15379; formula O2, charge 0; SMILES O=O
Right side:
- quercetin [quercetin-7-olate]: CHEBI:57694; formula C15H9O7, charge -1; SMILES O=c1c(O)c(-c2ccc(O)c(O)c2)oc2cc([O-])cc(O)c12
- oxidized [NADPH--hemoprotein reductase]: GENERIC:11965; reactive part FMN (CHEBI:58210)
- H2O [water]: CHEBI:15377; formula H2O, charge 0; SMILES O
- H(+) [hydron]: CHEBI:15378; formula H, charge 1; SMILES [H+]
Reaction SMILES (left to right): O=C1C([O-])=C(C2=CC=C(O)C=C2)OC2=C1C(O)=CC(O)=C2.CC1=C(C)C=C2C(=C1)NC1=C(NC(=O)NC1=O)N2C[C@H](O)[C@H](O)[C@H](O)COP(=O)([O-])[O-].O=O>>O=C1C(O)=C(C2=CC(O)=C(O)C=C2)OC2=C1C(O)=CC([O-])=C2.CC1=C(C)C=C2C(=C1)/N=C1/C(=O)[N-]C(=O)N=C1N2C[C@H](O)[C@H](O)[C@H](O)COP(=O)([O-])[O-].[H]O[H].[H+]
Status: approved, chemically balanced.
Gene Ontology function: GO:0016711 flavonoid 3'-monooxygenase activity
Cross-references: MetaCyc RXN-12510; KEGG R06538
Comment: RHEA:61124 part of RHEA:61120
Specific form of: a 3',5'-unsubstituted flavanone + reduced [NADPH--hemoprotein reductase] + O2 = a 3'-hydroxy,5'-unsubstituted flavanone + oxidized [NADPH--hemoprotein reductase] + H2O + H(+) (RHEA:10592); a 3'-unsubstituted flavone + reduced [NADPH--hemoprotein reductase] + O2 = a 3'-hydroxyflavone + oxidized [NADPH--hemoprotein reductase] + H2O + H(+) (RHEA:16337)

Enzymes curated in Swiss-Prot (8 proteins, 6 organisms):
- Crocosmia x crocosmiiflora (Montbretia) (Crocosmia aurea x Crocosmia pottsii): CYP75B138, Flavonoid 3',5'-hydroxylase CYP75B138 (A0A4D6Q414; physiological direction left-to-right; experimental; PMID:31004005); CYP75B137, Flavonoid 3'-monooxygenase CYP75B137 (A0A4D6Q415; physiological direction left-to-right; experimental; PMID:31004005)
- Petunia hybrida (Petunia): CYP75A1, Flavonoid 3',5'-hydroxylase 1 (P48418; physiological direction left-to-right; experimental; PMID:10476065); CYP75A3, Flavonoid 3',5'-hydroxylase 2 (P48419; physiological direction left-to-right; by similarity)
- Campanula medium (Canterbury bells): CYP75A6, Flavonoid 3',5'-hydroxylase (O04773; physiological direction left-to-right; by similarity)
- Eustoma russellianum (Showy prairie gentian) (Eustoma grandiflorum): CYP75A5, Flavonoid 3',5'-hydroxylase (Q96418; physiological direction left-to-right; by similarity)
- Gentiana triflora (Clustered gentian): CYP75A4, Flavonoid 3',5'-hydroxylase (Q96581; physiological direction left-to-right; by similarity)
- Solanum melongena (Eggplant) (Aubergine): CYP75A2, Flavonoid 3',5'-hydroxylase (P37120; physiological direction left-to-right; by similarity)

Literature: PMID:31004005
